# UDP-3-O-[3-hydroxymyristoyl] N-acetylglucosamine deacetylase (lpxC, PA4406); also called Protein envA, UDP-3-O-acyl-GlcNAc deacetylase

Organism: Pseudomonas aeruginosa PAO1
Location: Cytoplasmic
General function: Involved in UDP-3-O-[3-hydroxymyristoyl] N-acetylglucosamine deacetylase activity
Specific function: The key enzyme in the biosynthesis of lipid A, a phosphorylated glycolipid that anchors the lipopolysaccharide to the outer membrane of the cell. Degraded by FtsH; when the activity of FtsH is reduced too much lipid A and not enough phospholipids are made (both pathways use the same precursor), which is lethal

## Metabolites
Acetic acid; UDP-3-O-(3-Hydroxymyristoyl)-N-acetylglucosamine; UDP-3-O-(3-Hydroxytetradecanoyl)-D-glucosamine; UDP-3-O-[(3R)-3-hydroxymyristoyl]-N-acetyl-α-D-glucosamine; Water

## Gene Ontology
Function: catalytic activity; hydrolase activity; hydrolase activity, acting on carbon-nitrogen (but not peptide) bonds; hydrolase activity, acting on carbon-nitrogen (but not peptide) bonds, in linear amides; UDP-3-O-[3-hydroxymyristoyl] N-acetylglucosamine deacetylase activity
Process: lipid A biosynthetic process; metabolic process; organophosphate metabolic process; phospholipid biosynthetic process; phospholipid metabolic process